KISS1-GnRH-LH/FSH-E2 signaling
KEGG network variation map nt06323, Homo sapiens
Category: Pathway view; Endocrine system

Members
KISS1-KISS1R-PLCB-PKC signaling pathway (N00869): KISS1 -> KISS1R -> (GNAQ,GNA11) -> PLCB -> (Ca2+,DAG) -> PKC
TAC3-TACR3-PLC-PKC signaling pathway (N00882): TAC3 -> TACR3 -> GNAQ -> PLCB -> (Ca2+,DAG) -> PKC
GnRH-GnRHR-PLCB-PKC signaling pathway (N00873): GNRH1/2 -> GNRHR -> (GNAQ,GNA11) -> PLCB -> (Ca2+,DAG) -> PKC -> RAF1 -> MEK -> ERK -> ELK1 => (LHB,CGA,FSHB)
LHCGR-GNAS-PKA signaling pathway (N00885): (LHB+CGA) -> LHCGR -> GNAS -> ADCY -> cAMP -> PKA
FSHR-GNAS-PKA signaling pathway (N00922): (CGA+FSHB) -> FSHR -> GNAS -> ADCY -> cAMP -> PKA
Nuclear-initiated estrogen signaling pathway (N00286): E2 -> ((ESR1/2)+(NCOA1/2/3)) => (BCL2,EBAG9,KRT19,CTSD,TFF1,PGR)

Diseases
Hypogonadotropic hypogonadism (HH) (H00255)

Cross-references
PATH: hsa04929 hsa04912 hsa04024 hsa04915
